# Citric acid
Organism: Homo sapiens

Receptors in cell-cell communication lists:
ACVR1 (Activin receptor type-1): listed by MetaLinksDB; metabolite binding; score 800
FCER1A (High affinity immunoglobulin epsilon receptor subunit alpha): listed by MetaLinksDB; metabolite binding; score 800
FCER2 (Low affinity immunoglobulin epsilon Fc receptor): listed by MetaLinksDB; metabolite binding; score 502
FGFR2 (Fibroblast growth factor receptor 2): listed by MetaLinksDB; metabolite binding; score 800
NOD1 (Nucleotide-binding oligomerization domain-containing protein 1): listed by MetaLinksDB; metabolite binding; score 800
PKD2L1 (Polycystin-2-like protein 1): listed by MetaLinksDB; metabolite activation
PTPRD (Receptor-type tyrosine-protein phosphatase delta): listed by MetaLinksDB; metabolite binding; score 800
PTPRG (Receptor-type tyrosine-protein phosphatase gamma): listed by MetaLinksDB; metabolite binding; score 800
RARB (Retinoic acid receptor beta): listed by MetaLinksDB; metabolite binding; score 800
SLC13A5 (Na(+)/citrate cotransporter): listed by MEBOCOST; metabolite transporter; PMID 33597751
TRPV1 (Transient receptor potential cation channel subfamily V member 1): listed by MetaLinksDB; metabolite activation; score 730